poly(A) RNA polymerase GLD2
KEGG ortholog K14079
Symbol: PAPD4, GLD2
EC: 2.7.7.19

Functional classification
KEGG Orthology (KO) > Brite Hierarchies > Protein families: genetic information processing > Messenger RNA biogenesis
Enzymes > 2. Transferases > 2.7  Transferring phosphorus-containing groups > 2.7.7  Nucleotidyltransferases > 2.7.7.19  polynucleotide adenylyltransferase
Messenger RNA biogenesis > Eukaryotic type > mRNA processing factors > 3' end processing > Poly(A) addition factors

Genes in model organisms
Homo sapiens (human): TENT2
Mus musculus (house mouse): Tent2
Drosophila melanogaster (fruit fly): wisp, Gld2
Caenorhabditis elegans (nematode): gld-2
Rattus norvegicus (rat): Tent2
Danio rerio (zebrafish): tent2

Cross-references
GO: 0004652

References
Mullen TE and Marzluff WF. Degradation of histone mRNA requires oligouridylation followed by decapping and simultaneous degradation of the mRNA both 5' to 3' and 3' to 5'. Genes Dev 22:50-65 (2008) PMID:18172165
Suh N et al. The GLD-2 poly(A) polymerase activates gld-1 mRNA in the Caenorhabditis elegans germ line. Proc Natl Acad Sci U S A 103:15108-12 (2006) PMID:17012378
